A KEGG ortholog group

## Functional classification
KEGG Orthology (KO) > Brite Hierarchies > Protein families: genetic information processing > Ribosome biogenesis
KEGG Orthology (KO) > Brite Hierarchies > Protein families: genetic information processing > Chromosome and associated proteins
Enzymes > 1. Oxidoreductases > 1.14  Acting on paired donors, with incorporation or reduction of molecular oxygen > 1.14.11  With 2-oxoglutarate as one donor, and incorporation of one atom of oxygen into each donor > 1.14.11.67  [histone H3]-trimethyl-L-lysine4 demethylase
Enzymes > 1. Oxidoreductases > 1.14  Acting on paired donors, with incorporation or reduction of molecular oxygen > 1.14.11  With 2-oxoglutarate as one donor, and incorporation of one atom of oxygen into each donor > 1.14.11.69  [histone H3]-trimethyl-L-lysine36 demethylase
Enzymes > 1. Oxidoreductases > 1.14  Acting on paired donors, with incorporation or reduction of molecular oxygen > 1.14.11  With 2-oxoglutarate as one donor, and incorporation of one atom of oxygen into each donor > 1.14.11.79  protein-L-histidine (3S)-3-hydroxylase
Ribosome biogenesis > Eukaryotic type > Pre-60S particles > Other pre-60S particles
Chromosome and associated proteins > Eukaryotic type > Histone modification proteins > Histone demethylases

Name of this ortholog: protein-L-histidine (3S)-3-hydroxylase / [histone H3]-trimethyl-L-lysine4/36 demethylase
KEGG ortholog K16914
Symbol: RIOX1, NO66
EC: 1.14.11.79, 1.14.11.67, 1.14.11.69

## Genes in model organisms
Homo sapiens (human): RIOX1
Mus musculus (house mouse): Riox1
Drosophila melanogaster (fruit fly): NO66
Caenorhabditis elegans (nematode): jmjc-1
Rattus norvegicus (rat): Riox1
Danio rerio (zebrafish): riox1

## Cross-references
GO: 0032453 0051864

## References
Ge W et al. Oxygenase-catalyzed ribosome hydroxylation occurs in prokaryotes and humans. Nat Chem Biol 8:960-2 (2012) doi:10.1038/nchembio.1093
Sinha KM et al. Regulation of the osteoblast-specific transcription factor Osterix by NO66, a Jumonji family histone demethylase. EMBO J 29:68-79 (2010) doi:10.1038/emboj.2009.332
